# Paracoccidioidomycosis
KEGG disease H01329
Category: Fungal infectious disease

Paracoccidioidomycosis is a systemic endemic mycosis caused by Paracoccidioides brasiliensis and Paracoccidioides lutzii, exhibiting geographically restricted distribution from southern Mexico to northern Argentina. Its natural habitat is primarily the soil and the infection is caused by intense and continued contact with the soil. It can affect any organ in the body, but it is primarily involved in the lungs and potentially disseminates to other organs, mainly mucosa and skin.

Pathogens
Paracoccidioides brasiliensis
Paracoccidioides lutzii

Drugs
Ketoconazole

Classification
Human diseases in ICD-11 classification > 01 Certain infectious or parasitic diseases > Mycoses > 1F2E  Paracoccidioidomycosis
Genome-based classification of infectious diseases > Fungal infections (mycosis) > Infections caused by ascomycetes

Cross-references
ICD-11: 1F2E
MeSH: D010229

References
Rosa Junior M et al. Imaging paracoccidioidomycosis: A pictorial review from head to toe. Eur J Radiol 103:147-162 (2018) doi:10.1016/j.ejrad.2018.03.026
de Almeida JN Jr et al. Paracoccidioidomycosis in Immunocompromised Patients: A Literature Review. J Fungi (Basel) 5:2 (2018) doi:10.3390/jof5010002
Mendes RP et al. Paracoccidioidomycosis: Current Perspectives from Brazil. Open Microbiol J 11:224-282 (2017) doi:10.2174/1874285801711010224
